Caption: Thrombin-activated PAR1 couples to Gαq and promotes rapid increases in Ca2+ binding to calmodulin (Cam), which initiates MLC phosphorylation, actin-myosin contractility, and endothelial barrier permeability. Activated PAR1 also couples to Gα12/13 and activates RhoA signaling, which also enhances MLC phosphorylation and endothelial barrier permeability. Here, we showed that thrombin-activated PAR1 initiated a p38-MK2-MK3 signaling pathway that occurred independently of the RhoA-MLC pathway to regulate the phosphorylation and activity of HSP27 to control endothelial barrier recovery. GPCR-induced HSP27 phosphorylation and oligomer disassembly is expected to release actin, promote actin polymerization, and contribute to endothelial barrier disruption, whereas HSP27 dephosphorylation facilitates HSP27 oligomer reassembly and endothelial barrier recovery. Thus, GPCRs activate multiple signaling pathways that promote endothelial barrier disruption and resolution.
Paper: Heat shock protein 27 activity is linked to endothelial barrier recovery after proinflammatory GPCR-induced disruption. Cara C. Rada, et al. Sci Signal. ;14(698):eabc1044-eabc1044. PMC8538426, F8
Pathway figure: GPCR-induced p38-MK2-MK3 signaling and the HSP27-mediated regulation of endothelial barrier resolution
